Organism: Homo sapiens

Regulation collected from pathway and interaction resources:
- MAP3K14 (Mitogen-activated protein kinase kinase kinase 14) acts on [this gene product] [PhosphoPoint, SPIKE; PMID 14743216, 17145710]
- Signalling regulators without a cited paper, each activates [this gene product]: EIF5B, EIF6 [Wang]
- Binding partners, no direction known: RPL18A [HINT, Wang; PMID 23636399, 25901680, 27665925, 29143818, 31080011, 32268098, 32601485, 32669547, 32680882, 32687489, 33009412, 33479117, 36302773, 37992713, 38227611, 38383785]; RPL21 [HINT, Wang; PMID 23636399, 25901680, 27665925, 29143818, 31080011, 32268098, 32601485, 32669547, 32680882, 32687489, 33009412, 33479117, 36302773, 37992713, 38227611, 38383785]; RPL5 [HINT, Wang; PMID 23636399, 25901680, 27665925, 29143818, 31080011, 32268098, 32601485, 32669547, 32680882, 32687489, 33009412, 33479117, 36302773, 37992713, 38227611, 38383785]

Intercellular roles and location: intracellular

Target: RPL10L
Identifier: Q96L21
Protein name: Ribosomal protein uL16-like